Relations of Homo sapiens DDX46 in Comparative Toxicogenomics Database, through Pathway Commons
This database curates links between chemicals and genes. Its gene-to-gene pairs are inferred by rule, often only because both genes are linked to the same chemical, so the cited papers may not show a direct effect.

DDX46 has its expression controlled by FGF2 [PMID 37664457].
DDX46 has its state changed by OGA.
DDX46 is affected by 2,4,6-tribromophenol [PMID 31675489]; 5-aza-2'-deoxycytidine [PMID 23300844]; CGP 52608 [PMID 28238834]; Copper [PMID 20971185]; Cuprizon [PMID 34122009]; N(alpha)-methyl-L-tryptophan [PMID 31054353]; Resveratrol [PMID 23557933]; acrolein [PMID 32699268]; aflatoxin B1 [PMID 30157460]; alpha-pinene [PMID 32699268]; aristolochic acid A [PMID 33212167]; atrazine [PMID 22378314]; bisphenol A [PMID 21786754, 31601247, 31675489, 33670352]; butanal [PMID 26079696]; caffeine [PMID 35688186]; cannabidiol [PMID 34122009]; cisplatin [PMID 23300844]; clozapine [PMID 34122009]; coumarin [PMID 35688186]; cyclosporin A [PMID 25562108]; cylindrospermopsin [PMID 24921660]; doxorubicin [PMID 29803840]; enzyme inhibitor [PMID 23301498]; ethyl methanesulfonate [PMID 23649840]; formaldehyde [PMID 23649840].
DDX46 is affected by haloperidol [PMID 34122009]; hydralazine [PMID 17183730]; hydroquinone O-beta-D-glucopyranoside [PMID 17103032]; ivermectin [PMID 32959892]; ozone [PMID 32699268]; ribonucleotide; sodium arsenite [PMID 33939924]; tunicamycin [PMID 29453283]; valproic acid [PMID 17183730, 17963808, 23179753, 25979313]; volatile organic compound [PMID 32699268].
DDX46 is in a complex with CAPRIN1; RORA.